Reaction: diphosphate (MNXM11) + AMP (MNXM728294) + L-Valyl-tRNA(Val) (MNXM741267) = L-valine (MNXM199) + ATP (MNXM3) + a tRNAVal (MNXM90885)
Not balanced or not checked.
Compounds:
- diphosphate (MNXM11; chebi:33019), HO7P2, charge -3, SMILES [H]OP(=O)([O-])OP(=O)([O-])[O-]
- AMP (MNXM728294; chebi:456215), C10H12N5O7P, charge -2, SMILES NC1=NC=NC2=C1N=CN2[C@@H]1O[C@H](COP(=O)([O-])[O-])[C@@H](O)[C@H]1O
- L-Valyl-tRNA(Val) (MNXM741267; seedM:cpd12133)
- L-valine (MNXM199; chebi:57762), C5H11NO2, charge 0, SMILES CC(C)[C@H]([NH3+])C(=O)[O-]
- ATP (MNXM3; chebi:30616), C10H12N5O13P3, charge -4, SMILES NC1=NC=NC2=C1N=CN2[C@@H]1O[C@H](COP(=O)([O-])OP(=O)([O-])OP(=O)([O-])[O-])[C@@H](O)[C@H]1O
- a tRNAVal (MNXM90885; metacycM:VAL-tRNAs), C28H34N11O21P3*, charge -3, SMILES [*]OP(=O)([O-])OC[C@H]1O[C@@H](N2C=CC(N)=NC2=O)[C@H](O)[C@@H]1OP(=O)([O-])OC[C@H]1O[C@@H](N2C=CC(N)=NC2=O)[C@H](O)[C@@H]1OP(=O)([O-])OC[C@H]1O[C@@H](N2C=NC3=C(N)N=CN=C32)[C@H](O)[C@@H]1O

The same reaction in each source database:
- ModelSEED: ATP + L-Valine + tRNA(Val) = PPi + AMP + H+ + L-Valyl-tRNA(Val)

Names: L-Valine:tRNAVal ligase (AMP-forming); R03665; Valyl-tRNA synthetase; valine---tRNA ligase; valine--trna ligase; valyl-tRNA synthetase; valyl-tRNA synthetase, mitochondrial; VALTRSm; valine---tRNA ligase, chloroplast; R_VALTLh; valine--tRNA ligase
EC numbers: 6.1.1.9 (valine--tRNA ligase)
Source identifiers: ModelSEED rxn06449, ModelSEED rxn30448, ModelSEED rxn35534
MetaNetX MNXR146738
